# RAD54L
Organism: Homo sapiens
Identifier: Q92698
Protein name: DNA repair and recombination protein RAD54-like

Regulation collected from pathway and interaction resources:
- E2F4 (Transcription factor E2F4) activates RAD54L [ACSN, SPIKE; PMID 15782160, 18319725]
- NEK1 (Serine/threonine-protein kinase Nek1) acts on RAD54L [PhosphoSite, SPIKE; PMID 27264870, 14690447]
- CDK2 (Cyclin-dependent kinase 2) inhibits RAD54L [PhosphoSite, SIGNOR; PMID 29295984]
- MYC (Myc proto-oncogene protein) activates RAD54L [SPIKE; PMID 17093053]
- Transcription factors without a cited paper, each regulates transcription of RAD54L: E2F4 [ENCODE-proximal, PAZAR, ReMap, RegNetwork, TRED, DoRothEA confidence A]
- Small molecules without a cited paper, each acts on RAD54L: 23725625 [CancerDrugsDB]
- Phosphorylation at Thr31 by CDK2 [PhosphoSite]
- Phosphorylation at Ser49 by CDK2 [PhosphoSite, SIGNOR; PMID 29295984]
- Phosphorylation at Ser572 by NEK1 [PhosphoSite]
- Binding partners, no direction known: NTAQ1 [HINT, IntAct; PMID 33961781, 25416956]; TNKS2 [ELM, LMPID, Lit-BM-17; PMID 22153077]

Intercellular roles and location: intracellular